potassium inwardly-rectifying channel subfamily J member 8
KEGG ortholog K05001
Symbol: KCNJ8, KIR6.1

[Pathways]
* cGMP-PKG signaling pathway (map04022)

[Functional classification]
* KEGG Orthology (KO) > Brite Hierarchies > Protein families: signaling and cellular processes > Ion channels
* Ion channels > Voltage-gated cation channels > Potassium channel, inwardly-rectifying (Kir)

[Genes in model organisms]
* Homo sapiens (human): KCNJ8
* Mus musculus (house mouse): Kcnj8
* Rattus norvegicus (rat): Kcnj8
* Danio rerio (zebrafish): kcnj8

[Cross-references]
* GO: 0015272
* TC: 1.A.2.1.13

[References]
* Aziz Q et al. The ATP-sensitive potassium channel subunit, Kir6.1, in vascular smooth muscle plays a major role in blood pressure control. Hypertension 64:523-9 (2014) PMID:24914196
